Congenital Muscular Dystrophies Involving the O-Mannose Pathway
Congenital Muscular Dystrophies Involving the O-Mannose Pathway. Paul T. Martin. Curr Mol Med. ;7(4):417-425. PMC2855644, F2

The O-mannosyl linked glycans on α dystroglycan are comprised of linear chain of four carbohydrates. There are six genes known to cause congenital muscular dystrophy that alter the glycosylation of dystroglycan on its O-linked chains. POMT1 and POMT2 (defective in Walker Warburg syndrome) are both required to synthesize the O-mannosyl linkage and POMGnT1 (defective in muscle-eye-brain disease) synthesizes the β1,2GlcNAc linkage. Three other genes also likely affect this pathway; fukutin (defective in Fukuyama congenital muscular dystrophy, fukutin-related protein (FKRP, defective in congenital muscular dystrophy 1C, Limb Girdle muscular dystrophy 2I, and WWS), and LARGE (defective in congenital muscular dystrophy 1D). The function of these three genes is not currently known.

Text mining of the figure suggests these Homo sapiens genes: POMGNT1, POMT1, LARGE1
